Biosynthetic pathway of UDP-diNAcBacillosamine in C
Chemoenzymatic Synthesis and Applications of Prokaryote-Specific UDP-Sugars. Cristina Y. Zamora, et al. Methods Enzymol. 2017;597:145-186. PMC6710627, F3

Biosynthetic pathway of UDP-diNAcBacillosamine in C. jejuni.
